LL-F28249α biosynthetic gene cluster from Streptomyces cyaneogriseus subsp. noncyanogenus (MIBiG BGC0000109)

Organism: Streptomyces cyaneogriseus subsp. noncyanogenus (NCBI taxon 477245)
Biosynthetic class: PKS
Locus: AB363939.1
Annotation: completeness unknown, quality questionable.

Compounds
- LL-F28249α: C36H52O8, 612.3662 Da; SMILES [H][C@@]12OC\C3=C/C=C/[C@H](C)C\C(C)=C\C[C@@H]4C[C@@H](C[C@]5(C[C@H](O)[C@H](C)[C@H](O5)C(\C)=C\C(C)C)O4)OC(=O)[C@H](C=C(C)[C@H]1O)[C@@]23O; bioactivity: anthelmintic; database ids npatlas:NPA02610

Genes, in cluster order
- nemR (BAF85834.1): transcriptional regulatory protein. predicted role: regulatory
- nemG (BAF85835.1): thioesterase type II. predicted role: biosynthetic, additional; domain order Thioesterase
- nemF (BAF85836.1): C5-ketoreductase. predicted role: biosynthetic, additional; domain order PKS_KR
- nemA1-1 (BAF85837.1): modular polyketide synthase. predicted role: biosynthetic; domain order PKS_AT - PKS_PP - PKS_KS(Modular-KS) - PKS_AT - PKS_DH - PKS_KR - PKS_PP - PKS_Docking_Cterm
- nemA1-2 (BAF85838.1): modular polyketide synthase. predicted role: biosynthetic; domain order PKS_Docking_Nterm - PKS_KS(Modular-KS) - PKS_AT - PKS_KR - ACP - PKS_KS(Modular-KS) - PKS_AT - PKS_DH - PKS_ER - PKS_KR - PKS_PP - PKS_Docking_Cterm
- nemA2 (BAF85839.1): modular polyketide synthase. predicted role: biosynthetic; domain order PKS_Docking_Nterm - PKS_KS(Modular-KS) - PKS_AT - PKS_PP - PKS_KS(Modular-KS) - PKS_AT - PKS_KR - PKS_PP - PKS_KS(Modular-KS) - PKS_AT - PKS_KR - ACP - PKS_KS(Modular-KS) - PKS_AT - PKS_DH - PKS_KR - ACP - PKS_Docking_Cterm
- nemC (BAF85840.1): post-polyketide modification protein
- nemD (BAF85841.1): C5-O-methyltransferase. predicted role: biosynthetic, additional; domain order oMT
- nemE (BAF85842.1): cytochrome P450 hydroxylase. predicted role: biosynthetic, additional; domains p450
- nemA3 (BAF85843.1): modular polyketide synthase. predicted role: biosynthetic; domain order PKS_KS(Modular-KS) - PKS_AT - PKS_DH - PKS_ER - PKS_KR - PKS_PP - PKS_KS(Modular-KS) - PKS_AT - PKS_DH - PKS_KR - PKS_PP - PKS_KS(Modular-KS) - PKS_AT - PKS_DH - PKS_KR - ACP - PKS_Docking_Cterm
- nemA4 (BAF85844.1): modular polyketide synthase. predicted role: biosynthetic; domain order PKS_Docking_Nterm - PKS_KS(Modular-KS) - PKS_AT - PKS_KR - PKS_PP - PKS_KS(Modular-KS) - PKS_AT - PKS_KR - ACP - PKS_KS(Modular-KS) - PKS_AT - PKS_DH - PKS_KR - PKS_PP - Thioesterase
- BAF85845.1: putative oxidoreductase. predicted role: biosynthetic, additional; domain order PKS_KR

References: patent US7670827B2